Pathway figure: Transient Receptor Potential Vanilloid1 (TRPV1) Channel Opens Sesame of T Cell Responses and T Cell-Mediated Inflammatory Diseases
Paper: Transient Receptor Potential Vanilloid1 (TRPV1) Channel Opens Sesame of T Cell Responses and T Cell-Mediated Inflammatory Diseases. Tengfei Xiao, et al. Front Immunol. 2022;13:870952. PMC9130463, F3
Text mining of the figure suggests these Homo sapiens genes: TRPV1, SMAD4, CD4, GATA3

Caption: Fever determines the fate of CD4+ T cells. Febrile temperature changes enhance Th2 differentiation and reduce Th1 differentiation via a TRPV1-regulated Notch-dependent pathway. In addition, febrile temperature promotes Th17 cell differentiation which depends on HSP-70- and HSP-90-related heat shock response and enhances SUMOylation of SMAD4 transcription factor at its K113 and K159 residues. HSP90, heat shock proteins 90; HSP70, heat shock proteins 70.
